Reaction: L-prolinylglycine [side 1] = L-prolinylglycine [side 2]
Mass and charge balanced. Transport between compartments.
Compounds:
- L-prolinylglycine (MNXM739963; metacycM:CPD0-2182), C7H14N2O3, charge 0, SMILES O=C(O)CNOC[C@@H]1CCCN1

The same reaction in each source database:
- ModelSEED: L-Prolinylglycine [inside] = L-Prolinylglycine [outside]

Names: L-Prolinylglycine transport via diffusion (extracellular to periplasm); L-Prolinylglycine transport via diffusion; PROGLYtex

Source identifiers: ModelSEED rxn09190
MetaNetX MNXR146133
